superpathway of flavones and derivatives biosynthesis (part 1 of 3)

Organisms with evidence: Arabidopsis thaliana
Source: PlantCyc 17.0

Identifier: PWY-6266-ARA
Sub-pathways: quercetin glycoside biosynthesis (Arabidopsis); kaempferol glycoside biosynthesis (Arabidopsis)
Linked pathways: (+)-dihydrokaempferol -> flavonoid biosynthesis

Reaction steps (part 1 of 3):
[quercetin glycoside biosynthesis (Arabidopsis)]
1. quercetin + UDP-α-D-glucose => quercetin 7-O-glucoside + UDP + H+ (EC 2.4.1.237; RXN-8264)
   enzyme: quercetin 7-O-glucosyltransferase [Arabidopsis thaliana], encoded by UGT74F1 (AT2G43840); evidence: PMID 12475971, 15352060, 18385129, 18248508. Note: UGT74F1 is a glucosyltransferase that acts on benzoate and salicylate [PMID 17085977, 11641410]. It also appears to act on anthranilate, quercetin, and 4-aminobenzoate. A closely related enzyme in Arabidopsis, UGT74F2 seems to possess many over-lapping activities, but, it appears to be expressed at a higher level, and does have some biochemical differences. For instance, while UGT74F2 can catalyze the formation of SGE and SAG in vitro, UGT74F1 only appears to promote the formation of SAG. There is in vivo evidence for its participation in salicylic acid modification based on the reduction of SAG observed in a ugt74f1 mutant. To date, the subcellular localization and precise biological function of UGT74F1 remain unknown, but, given its ability to act upon several different substrates, it may be involved in multiple biochemical pathways in planta.
   enzyme: quercetin 7-O-glucosyltransferase [Arabidopsis thaliana], encoded by UGT73B4 (AT2G15490), UGT89B1 (AT1G73880), UGT76E2 (AT5G59590), UGT71C1 (AT2G29750), UGT76E1 (AT5G59580), UGT71C4 (AT1G07250), UGT88A1 (AT3G16520), UGT76E12 (AT3G46660), UGT76E11 (AT3G46670), AT2G26480, UGT71C2 (AT2G29740)
   enzyme: quercetin-7-O-glucosyltransferase [Allium cepa], encoded by UGT73G1; evidence: PMID 14568073. Note: A flavonol glucosyltransferase was isolated from the epidermis of yellow onions (Allium cepa) recombinantly expressed in Escherichia coli and biochemically characterized with regard to molecular function and catalytic properties. The quercetin-O-glucosyltransferase (UGT73G1) catalyzed the transglucosylation of a wider spectrum of flavonoids but expressing high regiospecificity towards the positions C-3 (C-ring), C-7 (A-ring) and C-4' (B-ring) forming mono- and diglucosides in the process. Within the scope of compounds tested and using quercetin as substrate the monoglucosides quercetin 4'-O-glucoside, quercetin-3-glucoside and quercetin 7-O-glucoside were formed together with the diglucosides quercetin 3,4'-O-diglucoside and quercetin 3,7-O-diglucoside. Quercetin-3-O-glucoside and quercetin 3,4'-O-diglucoside were the main products indicating the involvement of UGT73G1 in the biosynthesis of the predominant flavonol glucosides which occur in onion. The molecular weight of the protein determined by SDS-PAGE was between 52 and 54 kDa but was not further specified. When the recombinant UGT73G1 was incubated with quercetin-3-glucoside the main product was quercetin 3,4'-O-diglucoside and the minor product quercetin 3,7-O-diglucoside indicating that quercetin-3-glucoside is the major intermediate for the biosynthesis of both diglucosides.
   enzyme: Glyma.12G058302 [Glycine max], encoded by Glyma.12G058302
   enzyme: Glyma.06G206700 [Glycine max], encoded by Glyma.06G206700
   enzyme: flavonol 7-O-beta-glucosyltransferase [Lotus japonicus], encoded by Lj1g0019313, Lj1g0015449, Lj1g0010913, Lj5g0020897, Lj1g0026479, Lj2g0010208, Lj4g0022296, Lj5g0002064, Lj1g0005780
   enzyme: Glyma.11G134300 [Glycine max], encoded by Glyma.11G134300
   enzyme: Glyma.08G125600 [Glycine max], encoded by Glyma.08G125600
   enzyme: Glyma.03G187600 [Glycine max], encoded by Glyma.03G187600
   enzyme: Glyma.U031524 [Glycine max], encoded by Glyma.U031524
   enzyme: Glyma.14G046500 [Glycine max], encoded by Glyma.14G046500
   enzyme: Glyma.10G062600 [Glycine max], encoded by Glyma.10G062600
   enzyme: quercetin 7-O-glucosyltransferase [Glebionis segetum], gene not recorded (protein flavonol 7-O-glucosyltransferase); activated by Mg2+, Ca2+, potassium cyanide; inhibited by Hg2+, N-ethylmaleimide, Fe2+, p-hydroxymercuribenzoate, Cu2+, Co2+; evidence: PMID 9167271. Note: The enzymatic activity of a flavonol 7-O-glucosyltransferase was identified in opening buds of Chrysanthemum segetum. The best substrate for the enzyme was gossypetin but also quercetin was glucosylated with comparable efficiency at the 7-position of the A-ring. Besides those substrates only luteolin and kaempferol were also accepted and all the 7-O-glucosides of the substrates mentioned above are naturally present in petals of Chrysanthemum. The formed gossypetin 7-O-glucoside was the main pigment for the yellow coloration of Chrysanthemum petals and the respective organs the best source for the corresponding flavonol 7-O-glucosyltransferase.
   enzyme: Glyma.19G187000 [Glycine max], encoded by Glyma.19G187000
   enzyme: quercetin 7-O-glucosyltransferase [Rudbeckia hirta], gene not recorded (protein flavonol 7O-glucosyltransferase); evidence: PMID 19477473. Note: The activity of a glucosyltransferase which glucosylated the 7-position (A-ring) of flavonols was detected in the crude extract obtained from petals of Rudbeckia hirta. This flavonol 7-O-glucosyltransferase catalyzed the formation of quercetin 7-O-glucoside from quercetin, quercetagetin 7-O-glucoside from quercetagetin and patulitrin when patuletin was used as a substrate. The assay was carried out utilizing 14C-labeled UDP-α-D-glucose and the subsequent identification of radiolabeled products employing HPLC and TLC devices with radioactivity detectors. The flavonol 7-O-glucosyltransferase was especially active in the late stages of anthesis and was 4 to 5 times higher during that stage in the basal part than in the apical part of the petals confirming the finding that only very small amounts of flavonol 7-O-glucosides could be detected in petal tops.
   enzyme: Glyma.19G187700 [Glycine max], encoded by Glyma.19G187700
   enzyme: Glyma.19G187100 [Glycine max], encoded by Glyma.19G187100
   enzyme: Glyma.01G067100 [Glycine max], encoded by Glyma.01G067100
   enzyme: Glyma.10G062300 [Glycine max], encoded by Glyma.10G062300
   enzyme: quercetin 7-O-glucosyltransferase [Arabidopsis thaliana], encoded by UGT73C5 (AT2G36800); evidence: PMID 15342621. Note: The UDP glycosyltransferase (UGT) encoded by the Arabidopsis UGT73C5 catalyzes the formation of O-glucosides. The activity of enzyme was tested on a variety of cytokinins. Two interesting characteristics emerged from that study: i) in contrast to cytokinin-O-glycosyltransferases from other species [PMID 11331778, 12644686], recombinant Arabidopsis UGT73C5 catalyzes the glucosylation of both trans- and cis-zeatin (albeit with much lesser efficiency that UGT85A1); ii) the N-glucosylation of dihydrozeatin abolished activity of UGT73C5, implying that glucosylation at one site of the cytokinin strongly influences secondary glucosylations; and iii) UGT73C5 catalyzes the O-glucosylation of dihydrozeatin better than other cytokinins and more efficiently than other Arabidopsis O-glucosyltransferases.
   enzyme: Glyma.03G187200 [Glycine max], encoded by Glyma.03G187200
   enzyme: quercetin 7-O-glucosyltransferase [Arabidopsis thaliana], encoded by UGT73B2 (AT4G34135); evidence: PMID 14697269. Note: The cDNA encoding a flavonol 3-O-glucosyltransferase (AtGT-1) was isolated from Arabidopsis thaliana. Its molecular function of attaching glucose to the 3-O-position of the C-ring was confirmed as recombinant protein expressed in E. coli. However, although the enzyme preferred to glucosylate the 3-O-position of flavonols such as kaempferol, quercetin and isorhamnetin, flavonoids missing the 3-hydroxyl group such as the flavanones eriodictyol and naringenin or the flavones luteolin and apigenin were glucosylated with high efficiency at the 7-O-position of the A-ring. In contrary to the reported substrate specificity of this enzyme another author reported the characterization of an enzyme encoded by the same locus (At4g34135) that has been specific for the 7-O-position (A-ring) of flavonols, flavanones and flavones but also had a lower affinity to glucosylate the 3-O-position (C-ring) of kaempferol and quercetin, eventually also forming the flavonol 3,5-diglucosides. The reversed position preference of the two reported enzymes originating from the same locus remains to be validated but may reflect the low substrate specificity of that glucosyltransferase (UGT73B2). Additional information: The Arabidopsis locus At4g34135 consists of two splice variants (At4g34135.1 and At4g34135.2)
   enzyme: quercetin 7-O-glucosyltransferase [Arabidopsis thaliana], encoded by UGT73C6 (AT2G36790); evidence: PMID 12900416. Note: Using a functional genomics approach to identify candidate genes in mutant lines of Arabidopsis lacking the commonly found flavonol-3-O-rhamnoside-7-O-rhamnosides, the cDNA encoding UDP-glucose:flavonol-3-O-glycoside-7-O-glucosyltransferase (UGT73C6) was isolated from Arabidopsis thaliana. Its molecular function of attaching a glucosyl residue to the 7-O-position of the flavonols kaempferol, quercetin and their 3-O-glycoside derivatives was confirmed by expressing and characterizing the recombinant protein in E. coli. UGT73C6 expressed a 10 time higher specific activity towards kaempferol/quercetin 3-O-rhamnoside in comparison to the corresponding aglycones. The glycosylation pattern obtained from UGT78D1 mutants and the preference of the 7-O-glucosyltransferase (UGT73C6) for glycosides indicates that the 7-O-glucosylation is the second step in forming the predominant flavonol diglycosides (flavonol 3-O-rhamnoside-7-O-rhamnoside, flavonol 3-O-rhamnoside-7-O-glucoside) present in Arabidopsis.
   enzyme: Glyma.19G187500 [Glycine max], encoded by Glyma.19G187500
   enzyme: Glyma.10G262700 [Glycine max], encoded by Glyma.10G262700
   enzyme: Glyma.17G166500 [Glycine max], encoded by Glyma.17G166500
   enzyme: Glyma.19G187400 [Glycine max], encoded by Glyma.19G187400
   enzyme: Glyma.03G187400 [Glycine max], encoded by Glyma.03G187400
   enzyme: Glyma.09G128400 [Glycine max], encoded by Glyma.09G128400
   enzyme: quercetin 7-O-glucosyltransferase [Arabidopsis thaliana], encoded by UGT73B1 (AT4G34138). Note: The Arabidopsis thaliana UGT73B1 gene was shown to encode a protein with glucosyltransferase activity. The enzyme was expressed in E. coli as a GST-fusion protein. The purified protein was assayed for its substrate specificity: the enzyme was shown to catalyze the glucosylation of the naturally-occuring 2-cis-abscisate, as well as its 'unnatural' counterpart (-)-ABA.
   enzyme: Glyma.18G274400 [Glycine max], encoded by Glyma.18G274400
   enzyme: Glyma.16G176000 [Glycine max], encoded by Glyma.16G176000
   enzyme: quercetin 7-O-glucosyltransferase [Arabidopsis thaliana], encoded by UGT84B1 (AT2G23260); evidence: PMID 12445128, 11042207. Note: Out of 10 putative UDP-glucosyltransferases from the Arabidopsis genome, only UGT84B1 showed high activity towards IAA in an in-vitro assay using purified recombinant proteins. This protein was also shown to be able to catalyze the glucosylation of the naturally-occuring 2-cis-abscisate, as well as its 'unnatural' counterpart: (-)-ABA. The significance of the dual glucosylation of this enzyme remains uncertain. When constitutively overexpressed in planta the UGT84B1 gene was shown to be able to disturb IAA homeostasis [PMID 11042207, 12445128].
   enzyme: Glyma.11G000500 [Glycine max], encoded by Glyma.11G000500
2. quercetin + UDP-α-D-glucose => UDP + quercetin-3-O-β-D-glucoside + H+ (EC 2.4.1.91; RXN1F-462)
   enzyme: flavonol 3-O-glucosyltransferase [Lotus japonicus], encoded by LjContig00222g0010297, Lj3g0021326, LjContig00155g0000309, LjContig00155g0013494, Lj4g0025345, Lj1g0007161, LjContig00155g0015810, Lj4g0004361, Lj6g0021042, LjContig00155g0015949, Lj1g0010913, Lj4g0013360, LjContig00155g0014724, LjContig00155g0003088, Lj2g0010208, Lj5g0002064
   enzyme: Glyma.02G104600 [Glycine max], encoded by Glyma.02G104600
   enzyme: Glyma.02G105300 [Glycine max], encoded by Glyma.02G105300
   enzyme: quercetin 3-O-glucosyltransferase [Arabidopsis thaliana], encoded by UGT73B4 (AT2G15490), UGT71D1 (AT2G29730), UGT73B3 (AT4G34131), UGT89B1 (AT1G73880), UGT76E2 (AT5G59590), UGT76E1 (AT5G59580), UGT71C3 (AT1G07260), UGT71C4 (AT1G07250), UGT88A1 (AT3G16520), UGT71B5 (AT4G15280), UGT72B3 (AT1G01420), UGT76E12 (AT3G46660), UGT78D3 (AT5G17030), UGT76E11 (AT3G46670), UGT71B8 (AT3G21800), UGT73B5 (AT2G15480), UGT71C5 (AT1G07240), UGT71C2 (AT2G29740)
   enzyme: quercetin-3-O-glucosyltransferase [Allium cepa], encoded by UGT73G1; evidence: PMID 14568073. Note: A flavonol glucosyltransferase was isolated from the epidermis of yellow onions (Allium cepa) recombinantly expressed in Escherichia coli and biochemically characterized with regard to molecular function and catalytic properties. The quercetin-O-glucosyltransferase (UGT73G1) catalyzed the transglucosylation of a wider spectrum of flavonoids but expressing high regiospecificity towards the positions C-3 (C-ring), C-7 (A-ring) and C-4' (B-ring) forming mono- and diglucosides in the process. Within the scope of compounds tested and using quercetin as substrate the monoglucosides quercetin 4'-O-glucoside, quercetin-3-glucoside and quercetin 7-O-glucoside were formed together with the diglucosides quercetin 3,4'-O-diglucoside and quercetin 3,7-O-diglucoside. Quercetin-3-O-glucoside and quercetin 3,4'-O-diglucoside were the main products indicating the involvement of UGT73G1 in the biosynthesis of the predominant flavonol glucosides which occur in onion. The molecular weight of the protein determined by SDS-PAGE was between 52 and 54 kDa but was not further specified. When the recombinant UGT73G1 was incubated with quercetin-3-glucoside the main product was quercetin 3,4'-O-diglucoside and the minor product quercetin 3,7-O-diglucoside indicating that quercetin-3-glucoside is the major intermediate for the biosynthesis of both diglucosides.
   enzyme: Glyma.12G058302 [Glycine max], encoded by Glyma.12G058302
   enzyme: Glyma.06G206700 [Glycine max], encoded by Glyma.06G206700
   enzyme: Glyma.11G134300 [Glycine max], encoded by Glyma.11G134300
   enzyme: quercetin 3-O-glucosyltransferase [Fagopyrum esculentum], gene not recorded (protein flavonoid 3-O-glucosyltransferase). Note: The formation of quercetin-3-glucoside from quercetin is catalyzed by the quercetin 3-O-glucosyltransferase which has been isolated from cotyledons of Fagopyrum esculentum (buckwheat). The enzyme was purified to homogeneity and characterized with regard to molecular function and catalytic properties. Quercetin 3-O-glucosyltransferase of buckwheat was very specific towards quercetin and UDP-α-D-glucose but also accepted with low efficiency kaempferol (15.2%) and apigenin (14.9%). The disproportional distribution of rutin in the leaves (very high in upper epidermis and lower in mesophyll and lower epidermis) versus the more consistent activity of quercetin 3-O-glucosyltransferase among all tissues of the leaves indicates that the enzyme functions in the precursor production of quercetin-3-glucoside for rutin biosynthesis especially in the upper epidermis. The quercetin 3-O-glucosyltransferase (Q-3-O-GT) activity mirrored the rutin accumulation observed in the various developmental phases during cotyledon growth. The activity of Q-3-O-GT rose with rutin accumulation and quickly decreased after rutin reached its peak emphasizing its role in rutin biosynthesis
   enzyme: quercetin 3-O-glucosyltransferase [Dimorphandra mollis], gene not recorded (protein flavonoid 3-O-glucosyltransferase). Note: Quercetin 3-O-glucosyltransferase, the enzyme catalyzing the 3-O-glucosylation of quercetin to yield quercetin-3-glucoside was isolated and partially purified from leaves of Dimorphandra mollis (fava d'anta or faveiro), a tree which belongs in the Fabaceae family and grows in the Brazilian savannah (cerrado). Under salt, drought or flood stress the concentration of quercetin, quercetin-3-glucoside and rutin increased along with the corresponding enzyme activities, i.e. quercetin 3-O-glucosyltransferase which was twice as high under flood stress compared to the control.
   enzyme: quercetin 3-O-glucosyltransferase [Rosa hybrid cultivar], encoded by UF3GT2. Note: A cDNA library derived from young, colored leaves of Rosa hybrid cultivar was employed to identify potential flavonol 3-O-glucosyltransferases using UF3GT fragments from Gentiana as a template. The resulting cDNA was recombinantly expressed in yeast and studied with regard to molecular function and biochemical properties. The recombinant flavonol 3-O-glucosyltransferase (UF3GT2) demonstrated a strict substrate affinity towards flavonol aglycones such as quercetin (100% relative activity), myricetin (43%) and kaempferol (42%) and did not glucosylate anthocyanins. The formed 3-O-glucosides, i.e. quercetin-3-glucoside, kaempferol-3-glucoside and myricetin 3-O-glucoside have been found in various rose cultivars. UF3GT2 transcripts were found especially at stage 3 of flower development (sepals open and petals are pink) and were co-expressed along with flavonol synthase indicating their involvement in flower pigmentation processes. Phylogenetic analysis also pointed towards an early gene duplication from UF3GT1 (anthocyanidin 3-O-glucosyltransferase; Rosa hybrid cultivar) before speciation.
   enzyme: quercetin 3-O-glucosyltransferase [Citrus x paradisi], encoded by F3OGT; inhibited by Fe2+, tetranitromethane, 2,4-dinitrobenzenesulfonyl chloride, diacetyl, 5,5'-dithio-bis-2-nitrobenzoate, 1-fluoro-2,4-dinitrobenzene, UDP (allosteric), Zn2+, Cu2+, N-bromosuccinimide, diethylpyrocarbonate; evidence: PMID 19733370. Note: A flavonol glucosyltransferase in Citrus paradise was identified and cloned using primers of a homologue glucosyltransferase from Citrus sinensis. The cDNA was expressed in Escherichia coli and shown to encode a flavonol 3-O-glucosyltransferase (F3OGT) with affinity towards the flavonol aglycones quercetin, kaempferol and myricetin catalyzing the formation of the corresponding 3-O-glucosides, i.e. quercetin-3-glucoside, kaempferol-3-glucoside and myricetin 3-O-glucoside. All other tested substrates, i.e. flavanone, dihydroflavonols, flavone, isoflavone and anthocyanidine were not accepted. The flavonol 3-O-glucosyltransferase regiospecifically glucosylated the flavonol 3-O position of ring C but was shown to depend in enzyme activity on the hydroxylation pattern of the B-ring. O-methylated flavonols (B-ring) were not accepted at all and the hydroxyl 3',4'-position (quercetin) was favored over both 4' (kaempferol) and 3',4',5'-position (myricetin). Quercetin was preferred under non-limiting substrate conditions whereas the enzyme exhibited the highest enzyme efficiency (Kcat/Km) towards kaempferol indicating a more efficient substrate binding at the active site than the other tested flavonols. Using inhibitors which are known to modify certain amino acids the importance of cysteine, histidine, arginine, tryptophan, and tyrosine residues for enzymatic activity was emphasized.
   enzyme: Glyma.02G104800 [Glycine max], encoded by Glyma.02G104800
   enzyme: UDP-glucose:quercetin 3-O-beta-D-glucosyltransferase [Citrus x paradisi], encoded by FGT; evidence: PMID 19733370. Note: A cDNA clone was isolated from Citrus x paradisi. The cDNA encoded a protein that is 96% homologous to C.sinensis FGT. The enzyme catalyzed the glycosylation of flavonol aglycones a quercetin, kaempferol and myricetin. This enzyme does not glucosylate the anthocyanadin, cyanidin unlike many FGT's isolated from other species.
   enzyme: Glyma.03G187600 [Glycine max], encoded by Glyma.03G187600
   enzyme: Glyma.U031524 [Glycine max], encoded by Glyma.U031524
   enzyme: Glyma.14G046500 [Glycine max], encoded by Glyma.14G046500
   enzyme: Glyma.01G067100 [Glycine max], encoded by Glyma.01G067100
   enzyme: quercetin 3-O-glucosyltransferase [Arabidopsis thaliana], encoded by UGT78D2 (AT5G17050); evidence: PMID 15807784, 17277900. Note: The At5g17050 gene has been found to encode a flavonoid 3-O-glucosyltransferase in Arabidopsis thaliana introducing a glucose group to the 3-position of the flavonoid C-ring. The gene was induced in response to plants overexpressing the PAP1 gene encoding an MYB transcription factor. Homozygote mutants bearing T-DNA insertions of the gene did not produce the protein and were found to contain significantly less anthocyanins than the wild type. The molecular function was confirmed by expressing recombinant proteins in E. coli. The enzyme accepted both anthocyanidins (cyanidin, pelargonidin and delphinidin) and flavonols (kaempferol, quercetin and myricetin) and converted them to the corresponding 3-O-glucosides. The enzyme also accepted flavonoids which have not been found in Arabidopsis (delphinidin, myricetin). The molecular function of At5g17050 as flavonoid/anthocyanin 3-O-glucosyltransferase was confirmed using the anthocyaninless1 (anl1) mutant of Arabidopsis which showed a dramatic loss of glucosylated anthocyanin. The gene At5g17050 was expressed in all tissues investigated such as rosette leaves, stems, flower buds and roots.
   enzyme: flavonol 3-O-glucosyltransferase [Arabidopsis thaliana], encoded by UGT73B2 (AT4G34135); evidence: PMID 14697269. Note: The cDNA encoding a flavonol 3-O-glucosyltransferase (AtGT-1) was isolated from Arabidopsis thaliana. Its molecular function of attaching glucose to the 3-O-position of the C-ring was confirmed as recombinant protein expressed in E. coli. However, although the enzyme preferred to glucosylate the 3-O-position of flavonols such as kaempferol, quercetin and isorhamnetin, flavonoids missing the 3-hydroxyl group such as the flavanones eriodictyol and naringenin or the flavones luteolin and apigenin were glucosylated with high efficiency at the 7-O-position of the A-ring. In contrary to the reported substrate specificity of this enzyme another author reported the characterization of an enzyme encoded by the same locus (At4g34135) that has been specific for the 7-O-position (A-ring) of flavonols, flavanones and flavones but also had a lower affinity to glucosylate the 3-O-position (C-ring) of kaempferol and quercetin, eventually also forming the flavonol 3,5-diglucosides. The reversed position preference of the two reported enzymes originating from the same locus remains to be validated but may reflect the low substrate specificity of that glucosyltransferase (UGT73B2). Additional information: The Arabidopsis locus At4g34135 consists of two splice variants (At4g34135.1 and At4g34135.2)
   enzyme: quercetin 3-O-glucosyltransferase [Arabidopsis thaliana], encoded by UGT73C6 (AT2G36790); evidence: PMID 12900416. Note: Using a functional genomics approach to identify candidate genes in mutant lines of Arabidopsis lacking the commonly found flavonol-3-O-rhamnoside-7-O-rhamnosides, the cDNA encoding UDP-glucose:flavonol-3-O-glycoside-7-O-glucosyltransferase (UGT73C6) was isolated from Arabidopsis thaliana. Its molecular function of attaching a glucosyl residue to the 7-O-position of the flavonols kaempferol, quercetin and their 3-O-glycoside derivatives was confirmed by expressing and characterizing the recombinant protein in E. coli. UGT73C6 expressed a 10 time higher specific activity towards kaempferol/quercetin 3-O-rhamnoside in comparison to the corresponding aglycones. The glycosylation pattern obtained from UGT78D1 mutants and the preference of the 7-O-glucosyltransferase (UGT73C6) for glycosides indicates that the 7-O-glucosylation is the second step in forming the predominant flavonol diglycosides (flavonol 3-O-rhamnoside-7-O-rhamnoside, flavonol 3-O-rhamnoside-7-O-glucoside) present in Arabidopsis.
   enzyme: quercetin 3-O-glucosyltransferase [Pisum sativum], gene not recorded; inhibited by UDP (allosteric); evidence: PMID 160697, 6462109. Note: Glucosyltransferases involved in the production of flavonol triglucoside have been identified in crude enzyme extracts from Pisum sativum seedlings. It could be shown that three different glucosyltransferases are involved in the sequential glucosylation of flavonol aglycones such as kaempferol, quercetin and myrecitin. The partially purified kaempferol 3-O-glucosyltransferase accepted only flavonol aglycones forming the corresponding flavonol 3-O-monoglucoside but was unable to glucosylate resultant mono- or diglucoside. Although the enzyme could use TDP-glucose, UDP-glucose was the preferred donor with a threefold higher rate of glucose incorporation.
   enzyme: Glyma.02G104700 [Glycine max], encoded by Glyma.02G104700
   enzyme: Glyma.09G128400 [Glycine max], encoded by Glyma.09G128400
   enzyme: quercetin-3-O-glucosyltransferase [Allium cepa], gene not recorded. Note: Enzyme activity of quercetin-3-O-glucosyltransferase catalyzing the formation of quercetin-3-glucoside from quercetin was found in crude extracts from onion bulks of various onion cultivars (cv) and characterized with regard to molecular and catalytic properties. Quercetin-3-O-glucoside was only a minor flavonol component of onions with an average of 0.8 mg/100 g fresh weight. The red onion had about 4.5 times that amount while the white cultivar contained only traces of that flavonol. Despite this finding, quercetin-3-O-glucosyltransferase activity (~1.2 nmol x mg protein^-1 x min^-1) was also found in white onion cultivars. The quercetin-3-O-glucosyltransferase of the yellow cultivar Sapporoki was used to specify its activity across the onion bulk. From outer scale 3 (3.83 nmol x mg protein^-1 x min^-1) to inner scale 6 (3.02 nmol x mg protein^-1 x min^-1) the glucosyltransferase activity was higher than in the first two outer scales (1.16 and 2.13 nmol x mg protein^-1 x min^-1, respectively) indicating an ongoing biosynthesis of quercetin-3-glucoside towards the center of the bulb.
   enzyme: quercetin 3-O-glucosyltransferase [Arabidopsis thaliana], encoded by UGT78D1 (AT1G30530); evidence: PMID 12900416. Note: Using a functional genomics approach to identify candidate genes in mutant lines of Arabidopsis lacking the commonly found flavonol-3-O-rhamnoside-7-O-rhamnosides, the cDNA encoding UDP-rhamnose:flavonol-3-O-rhamnosyltransferase (UGT78D1) was isolated from Arabidopsis thaliana. Its molecular function of attaching a rhamnosyl residue to the 3-O-position of the flavonols kaempferol and quercetin was confirmed by expressing and characterizing the recombinant protein in E. coli. The glycosylation pattern obtained from UGT78D1 mutants and the preference of the 7-O-glucosyltransferase (UGT73C6) for glycosides rather than flavonol aglycons indicates that the 3-O-rhamnosylation is the first step in forming the predominant flavonol diglycosides (flavonol 3-O-rhamnoside-7-O-rhamnoside, flavonol 3-O-rhamnoside-7-O-glucoside) present in Arabidopsis.
   enzyme: quercetin 3-O-glucosyltransferase [Arabidopsis thaliana], encoded by UGT73B1 (AT4G34138). Note: The Arabidopsis thaliana UGT73B1 gene was shown to encode a protein with glucosyltransferase activity. The enzyme was expressed in E. coli as a GST-fusion protein. The purified protein was assayed for its substrate specificity: the enzyme was shown to catalyze the glucosylation of the naturally-occuring 2-cis-abscisate, as well as its 'unnatural' counterpart (-)-ABA.
   enzyme: Glyma.16G176000 [Glycine max], encoded by Glyma.16G176000
   enzyme: quercetin 3-O-glucosyltransferase [Arabidopsis thaliana], encoded by UGT71B1 (AT3G21750); evidence: PMID 11641410. Note: UGT71B1 is a glucosyltransferase that can attach glucose to a number of hydroxylated phenolic compounds as well as quercetins [PMID 15352060] in vitro. To date, the subcellular location of this protein has not been identified and its biological role has not been established in vivo. Nevertheless, its in vitro ability to target gentisate, a derivative of salicylate, as well quercetin indicates that it could potentially play a role in plant defense [PMID 11641410, 15352060].
